RHEA:16865: propanoyl-CoA C-acyltransferase

Enzyme classification: EC 2.3.1.176, propanoyl-CoA C-acyltransferase
Equation: choloyl-CoA + propanoyl-CoA = 3alpha,7alpha,12alpha-trihydroxy-24-oxo-5beta-cholestan-26-oyl-CoA + CoA
Left side:
- choloyl-CoA [choloyl-CoA(4−)]: CHEBI:57373; formula C45H70N7O20P3S, charge -4; SMILES C[C@H](CCC(=O)SCCNC(=O)CCNC(=O)[C@H](O)C(C)(C)COP(=O)([O-])OP(=O)([O-])OC[C@H]1O[C@@H](n2cnc3c(N)ncnc32)[C@H](O)[C@@H]1OP(=O)([O-])[O-])[C@H]1CC[C@H]2[C@@H]3[C@H](O)C[C@@H]4C[C@H](O)CC[C@]4(C)[C@H]3C[C@H](O)[C@]12C
- propanoyl-CoA [propionyl-CoA(4−)]: CHEBI:57392; formula C24H36N7O17P3S, charge -4; SMILES CCC(=O)SCCNC(=O)CCNC(=O)[C@H](O)C(C)(C)COP(=O)([O-])OP(=O)([O-])OC[C@H]1O[C@@H](n2cnc3c(N)ncnc32)[C@H](O)[C@@H]1OP(=O)([O-])[O-]
Right side:
- 3alpha,7alpha,12alpha-trihydroxy-24-oxo-5beta-cholestan-26-oyl-CoA [3α,7α,12α-trihydroxy-24-oxo-5β-cholestan-26-oyl-CoA(4−)]: CHEBI:58507; formula C48H74N7O21P3S, charge -4; SMILES CC(C(=O)CC[C@@H](C)[C@H]1CC[C@H]2[C@@H]3[C@H](O)C[C@@H]4C[C@H](O)CC[C@]4(C)[C@H]3C[C@H](O)[C@]12C)C(=O)SCCNC(=O)CCNC(=O)[C@H](O)C(C)(C)COP(=O)([O-])OP(=O)([O-])OC[C@H]1O[C@@H](n2cnc3c(N)ncnc32)[C@H](O)[C@@H]1OP(=O)([O-])[O-]
- CoA [coenzyme A(4−)]: CHEBI:57287; formula C21H32N7O16P3S, charge -4; SMILES CC(C)(COP(=O)([O-])OP(=O)([O-])OC[C@H]1O[C@@H](n2cnc3c(N)ncnc32)[C@H](O)[C@@H]1OP(=O)([O-])[O-])[C@@H](O)C(=O)NCCC(=O)NCCS
Reaction SMILES (left to right): [H][C@@]12C[C@H](O)CC[C@]1(C)[C@@]1([H])C[C@H](O)[C@@]3(C)[C@@]([H])(CC[C@]3([H])[C@]([H])(C)CCC(=O)SCCNC(=O)CCNC(=O)[C@H](O)C(C)(C)COP(=O)([O-])OP(=O)([O-])OC[C@H]3O[C@@H](N4C=NC5=C4N=CN=C5N)[C@H](O)[C@@H]3OP(=O)([O-])[O-])[C@]1([H])[C@H](O)C2.CCC(=O)SCCNC(=O)CCNC(=O)[C@H](O)C(C)(C)COP(=O)([O-])OP(=O)([O-])OC[C@H]1O[C@@H](N2C=NC3=C2N=CN=C3N)[C@H](O)[C@@H]1OP(=O)([O-])[O-]>>[H][C@@]12C[C@H](O)CC[C@]1(C)[C@@]1([H])C[C@H](O)[C@@]3(C)[C@@]([H])(CC[C@]3([H])[C@]([H])(C)CCC(=O)C(C)C(=O)SCCNC(=O)CCNC(=O)[C@H](O)C(C)(C)COP(=O)([O-])OP(=O)([O-])OC[C@H]3O[C@@H](N4C=NC5=C4N=CN=C5N)[C@H](O)[C@@H]3OP(=O)([O-])[O-])[C@]1([H])[C@H](O)C2.CC(C)(COP(=O)([O-])OP(=O)([O-])OC[C@H]1O[C@@H](N2C=NC3=C2N=CN=C3N)[C@H](O)[C@@H]1OP(=O)([O-])[O-])[C@@H](O)C(=O)NCCC(=O)NCCS
Status: approved, chemically balanced.
Gene Ontology function: GO:0033814 propanoyl-CoA C-acyltransferase activity
Cross-references: MetaCyc 2.3.1.176-RXN; Reactome R-HSA-192341.3; KEGG R03719

Enzymes curated in Swiss-Prot (7 proteins, 7 organisms):
- Caenorhabditis elegans: daf-22, Non-specific lipid-transfer protein-like 2 (G5EDP2; experimental; PMID:9151950)
- Mus musculus (Mouse): Scp2, Sterol carrier protein 2 (P32020; physiological direction right-to-left; experimental; PMID:10706581, PMID:9553048)
- Rattus norvegicus (Rat): Scp2, Sterol carrier protein 2 (P11915; physiological direction right-to-left; experimental; PMID:10706581, PMID:9325339, PMID:9553048)
- Bos taurus (Bovine): SCP2, Sterol carrier protein 2 (P07857; physiological direction right-to-left; by similarity)
- Gallus gallus (Chicken): SCP2, Sterol carrier protein 2 (Q07598; physiological direction right-to-left; by similarity)
- Homo sapiens (Human): SCP2, Sterol carrier protein 2 (P22307; physiological direction right-to-left; curator inference; PMID:10706581)
- Oryctolagus cuniculus (Rabbit): SCP2, Sterol carrier protein 2 (O62742; physiological direction right-to-left; by similarity)

Literature: PMID:9151950, PMID:6668450, PMID:12543708, PMID:10706581, PMID:8034703, PMID:7461136, PMID:9325339
